Organism: Aeromonas hydrophila subsp. hydrophila (strain ATCC 7966 / DSM 30187 / BCRC 13018 / CCUG 14551 / JCM 1027 / KCTC 2358 / NCIMB 9240 / NCTC 8049)

Sub-pathway: indole and pyruvate from L-tryptophan
Step 1 of 1: Tryptophanase, gene tnaA (AHA_1963), UniProt A0KJP3, EC 4.1.99.1
  L-tryptophan + H2O = indole + pyruvate + NH4(+) [RHEA:19553]
  Cofactors: pyridoxal 5'-phosphate
  Evidence for the pathway: by sequence model

Pathway: L-tryptophan degradation via pyruvate pathway (amino-acid degradation) in Aeromonas hydrophila subsp. hydrophila (strain ATCC 7966 / DSM 30187 / BCRC 13018 / CCUG 14551 / JCM 1027 / KCTC 2358 / NCIMB 9240 / NCTC 8049).
